Organism: Homo sapiens

Regulation collected from pathway and interaction resources:
ATM (Serine-protein kinase ATM) acts on [this gene product] [SPIKE; PMID 17525332]
AR (Androgen receptor) regulates transcription of [this gene product] [HTRIdb; PMID 20610535]
hsa-miR-122a;hsa-miR-122 targets the mRNA of [this gene product] [miRTarBase; PMID 19296470]
hsa-miR-148a targets the mRNA of [this gene product] [miRTarBase; PMID 32425115]

Intercellular roles and location: intracellular

Target: UBAP2
Identifier: Q5T6F2
Protein name: Ubiquitin-associated protein 2